Left side:
- (2R,9Z)-2-hydroperoxyoctadecenoate: CHEBI:149623; formula C18H33O4, charge -1; SMILES CCCCCCCC/C=C\CCCCCC[C@@H](OO)C(=O)[O-]
- H(+) [hydron]: CHEBI:15378; formula H, charge 1; SMILES [H+]
Right side:
- (8Z)-heptadecenal: CHEBI:177920; formula C17H32O, charge 0; SMILES CCCCCCCC/C=C\CCCCCCC=O
- CO2 [carbon dioxide]: CHEBI:16526; formula CO2, charge 0; SMILES O=C=O
- H2O [water]: CHEBI:15377; formula H2O, charge 0; SMILES O
Reaction SMILES (left to right): CCCCCCCC/C=C\CCCCCC[C@@H](OO)C(=O)[O-].[H+]>>[H]C(=O)CCCCCC/C=C\CCCCCCCC.O=C=O.[H]O[H]
Status: approved, chemically balanced.

Literature: PMID:10455113, PMID:11909851

These participants make up RHEA:68500: (2R,9Z)-2-hydroperoxyoctadecenoate + H(+) = (8Z)-heptadecenal + CO2 + H2O
Comment: This reaction can occur spontaneously.
Specific form of: a (2R)-2-hydroperoxy fatty acid + H(+) = a fatty aldehyde + CO2 + H2O (RHEA:68476)
